Pathway figure: Beta-arrestin-mediated GPCR biased signaling pathway
Paper: G protein-coupled receptors in prostate cancer: research progress and therapeutic targets. Wei Xiong, et al. Front Cell Dev Biol. 2025 Nov 19;13(NA). PMC12672496, F2
Candidate Homo sapiens genes, from OCR of the figure and alias matching: FZD4, NMUR1, LPAR3, LGR6, MRGPRX3, MRGPRX4, GPR151, OXER1, GPRC6A, MRGPRX1, VN1R17P, GPR166P, GRM1, GRM2, GRM3, GRM4, GRM5, GRM6, GRM7, GRM8, CASR, GABBR1, GABBR2, GPR156, GPR158, GPR179, GPRC5A, GPRC5B, GPRC5C, GPRC5D, GNAO1, GNAI1, GNAI2, GNAI3, GNAT1, GNAT2, GNAT3, GNAZ, GNAS, GNAL, GNAQ, GNA11, GNA14, GNA15, GNA12, GNA13, SRC, FGR, FYN, YES1, EGFR, MAPK1, MAPK3, MAPK11, MAPK12, MAPK13, MAPK14, MAPK8, MAPK9, MAPK10, AKT1, AKT2, AKT3, PIK3CA, PIK3CB, PIK3CD, PIK3CG, PIK3R3, PIK3R4, PIK3R5, PIK3R6, PIK3R1, PIK3R2

Caption: β-arrestin-mediated GPCR biased signaling pathway. The β-arrestin signaling pathway can induce desensitization of G proteins, and it can also mediate the transmission of various signaling pathways, including Src kinase, EGFR, MAPK, and PI3K/Akt
